MNXR119462: reaction in the MetaNetX namespace

Reaction: CO2 + NH4(+) + 2-aminoprop-2-enoate = H(+) + O-carbamoyl-L-serine
Mass and charge balanced.
Compounds:
- CO2 (MNXM13; chebi:16526), CO2, charge 0, SMILES O=C=O
- NH4(+) (MNXM729302; chebi:28938), H4N, charge 1, SMILES [H][N+]([H])([H])[H]
- 2-aminoprop-2-enoate (MNXM734499; chebi:76565), C3H5NO2, charge 0, SMILES C=C([NH3+])C(=O)[O-]
- H(+) (MNXM1; mnx:PROTON), H, charge 1, SMILES [H+]
- O-carbamoyl-L-serine (MNXM4748; chebi:57594), C4H8N2O4, charge 0, SMILES NC(=O)OC[C@H]([NH3+])C(=O)[O-]

The same reaction in each source database:
- MetaCyc RXN-15580: O-carbamoyl-L-serine + H+ = 2-aminoprop-2-enoate + CO2 + ammonium
- Rhea 43004: O-carbamoyl-L-serine + H(+) = 2-aminoprop-2-enoate + NH4(+) + CO2
- ModelSEED rxn43545: H+ + O-Carbamoyl-L-serine = CO2 + NH3 + Dehydroalanine
